A drug

## Properties
Formula: C22H16F2N2
Exact mass: 346.1282
Mol weight: 346.37

## Efficacy
Antifungal

## Targets
sterol 14alpha-demethylase

## Interactions
Drug interaction

## Class
Antifungal
DG01883  Imidazole antifungal

The drug described above: Flutrimazole (INN)
KEGG drug D07193

## Classification
Anatomical Therapeutic Chemical (ATC) classification > D DERMATOLOGICALS > D01 ANTIFUNGALS FOR DERMATOLOGICAL USE > D01A ANTIFUNGALS FOR TOPICAL USE > D01AC Imidazole and triazole derivatives > D01AC16 Flutrimazole
Anatomical Therapeutic Chemical (ATC) classification > G GENITO URINARY SYSTEM AND SEX HORMONES > G01 GYNECOLOGICAL ANTIINFECTIVES AND ANTISEPTICS > G01A ANTIINFECTIVES AND ANTISEPTICS, EXCL. COMBINATIONS WITH CORTICOSTEROIDS > G01AF Imidazole derivatives > G01AF18 Flutrimazole
Drug groups > Antifungal > DG01883  Imidazole antifungal
Antimicrobials > Antifungals > Ergosterol biosynthesis inhibitor > Imidazole

## Comment
Imidazole derivative
ATC code: D01AC16 G01AF18

## Cross-references
CAS: 119006-77-8
PubChem: 51091531
LigandBox: D07193
